Relations between molecules in a Homo sapiens pathway from PANTHER.
The pairs below are inferred automatically from reactions and complexes. Any citations are for those, not for the pair itself.

- Each of acetyl-CoA, serine is used to produce coenzyme A.
- CBS controls production of acetate, cysteine.
- acetyl-CoA reacts with serine.

Genes (1): CBS
Small molecules (5): acetate; acetyl-CoA; coenzyme A; cysteine; serine

Pathway: Cysteine biosynthesis